# ulotaront
Type: synthetic organic

Targets:
5-HT1A receptor [HTR1A] (agonist; pIC50 5.6; human; PMID 31371483)
TA1 receptor [TAAR1] (agonist, selective; pIC50 6.8; human; PMID 31371483)